Curated chemical-gene interactions, Comparative Toxicogenomics Database
Organism: Sus scrofa

Interactions in context:
- the compound inhibits the reaction [SLCO1A2 protein results in increased uptake of estrone sulfate] (PMID 31287969)
- the compound inhibits the reaction [SLCO1A2 protein results in increased uptake of Taurocholic Acid] (PMID 31287969)
- SLCO1A2 protein results in increased uptake of the compound (PMID 31287969)

Compound: Doxycycline (MeSH D004318)
